A KEGG ortholog group

Name of this ortholog: ADP-ribose 1''-phosphate phosphatase
KEGG ortholog K15529
Symbol: POA1
EC: 3.1.3.84

Genes in model organisms
* Saccharomyces cerevisiae (budding yeast): POA1
